RHEA:84591: 2-amino-N(6)-hydroxyadenine + AH2 = 2,6-diaminopurine + A + H2O

Left side:
- 2-amino-N(6)-hydroxyadenine [2-amino-6-hydroxyaminopurine]: CHEBI:78685; formula C5H6N6O, charge 0; SMILES Nc1nc(NO)c2nc[nH]c2n1
- AH2 [hydrogen donor]: CHEBI:17499; formula H2R, charge 0; SMILES [H]*[H]
Right side:
- 2,6-diaminopurine [9H-purine-2,6-diamine]: CHEBI:40235; formula C5H6N6, charge 0; SMILES Nc1nc(N)c2nc[nH]c2n1
- A [hydrogen acceptor]: CHEBI:13193; formula R, charge 0; SMILES *
- H2O [water]: CHEBI:15377; formula H2O, charge 0; SMILES O
Reaction SMILES (left to right): NC1=NC2=C(N=CN2)C(NO)=N1.[H]*[H]>>NC1=NC2=C(N=CN2)C(N)=N1.*.[H]O[H]
Status: approved, chemically balanced.

Enzymes curated in Swiss-Prot (2 proteins, 1 organisms):
- Escherichia coli (strain K12): yiiM, 6-hydroxylaminopurine reductase YiiM (P32157; physiological direction left-to-right; experimental; PMID:34921810); ycbX, 6-hydroxylaminopurine reductase YcbX (P75863; physiological direction left-to-right; experimental; PMID:35640667)

Literature: PMID:35640667, PMID:34921810
